Organism: Fervidobacterium nodosum (strain ATCC 35602 / DSM 5306 / Rt17-B1)

Member: Pyridoxal 5'-phosphate synthase subunit PdxT, gene pdxT (Fnod_1750), UniProt A7HNV0, EC 4.3.3.6, 3.5.1.2
  aldehydo-D-ribose 5-phosphate + D-glyceraldehyde 3-phosphate + L-glutamine = pyridoxal 5'-phosphate + L-glutamate + phosphate + 3 H2O + H(+) [RHEA:31507]
  L-glutamine + H2O = L-glutamate + NH4(+) [RHEA:15889]
  Function: Catalyzes the hydrolysis of glutamine to glutamate and ammonia as part of the biosynthesis of pyridoxal 5'-phosphate. The resulting ammonia molecule is channeled to the active site of PdxS.
  Evidence for the pathway: by sequence model

Pathway: pyridoxal 5'-phosphate biosynthesis (cofactor biosynthesis) in Fervidobacterium nodosum (strain ATCC 35602 / DSM 5306 / Rt17-B1).
